DEDD: innate immunity interactions
Curated in InnateDB. Organism: Homo sapiens.

- APP interacts with DEDD (physical association). protein array, PMID 21832049
- CASP8 physically interacts with DEDD (physical interaction). gst pull down, PMID 9774341; anti tag coimmunoprecipitation, kidney cell line, PMID 9774341; pull down, PMID 11965497; pull down, PMID 9774341
- CDK1 physically interacts with DEDD (physical interaction). coimmunoprecipitation, kidney cell line, PMID 17283331
- CFLAR physically interacts with DEDD (physical interaction). anti tag coimmunoprecipitation, kidney cell line, PMID 17193921; pull down, PMID 11965497
- DEDD physically interacts with DEDD (physical interaction). anti tag coimmunoprecipitation, kidney cell line, PMID 12527898; anti tag coimmunoprecipitation, kidney cell line, PMID 17193921; pull down, PMID 11965497
- DEDD physically interacts with DEDD2 (physical interaction). anti tag coimmunoprecipitation, kidney cell line, PMID 12527898; gst pull down, PMID 12527898; pull down, PMID 11965497; pull down, PMID 12527898
- FADD physically interacts with DEDD (physical interaction). anti tag coimmunoprecipitation, kidney cell line, PMID 17193921; pull down, PMID 9774341